Reaction pattern (SMIRKS) and its reactant and product patterns
[H][c:4]1[c:16][c:15][c:14][c:13][c:3]1[#7,#8:2][c:1]1[c:8][c:9][c:10][c:11][c:12]1
[#7,#8:2]-[c:1]1[c:8][c:9][c:10][c:11][c:12]1.[#8]-[c:4]1[c:16][c:15][c:14][c:13][c:3]1-[#8]

Rule polynuclear Aromatic system > 1,2-dioxygenation and cleavage at connecting atom: [H][c:4]1[c:16][c:15][c:14][c:13][c:3]1[#7,#8:2][c:1]1[c:8][c:9][c:10][c:11][c:12]1>>[#7,#8:2]-[c:1]1[c:8][c:9][c:10][c:11][c:12]1.[#8]-[c:4]1[c:16][c:15][c:14][c:13][c:3]1-[#8]